Organism: Rattus norvegicus
Source: CORUM
Purification: anti bait coimmunoprecipitation
Reference: PMID 10477520

Subunits (3):
- Kcnab2 (potassium voltage-gated channel subfamily A regulatory beta subunit 2): Voltage-gated potassium channel subunit beta-2
- Prkcz (protein kinase C, zeta): Protein kinase C zeta type
- Sqstm1 (sequestosome 1): Sequestosome-1

Complex: Zip-Prkcz-Kcnab2 complex
The results suggest that ZIP acts as a link that targets the activity of PKC-zeta to Kv-beta 2. ZIP1 and ZIP2, two alternatively spliced protein products, possess distinct activities in stimulating PKC-zeta phosphorylation of Kv-beta 2. Their ability to interact with each other to form homo- and heteromultimeric complexes provides an explanation for the synergistic stimulatory activity seen only in the presence of both ZIP1 and ZIP2.
Functions: protein phosphorylation; potassium channel activity
